# Gemcitabine Metabolism Pathway (old) (SMP0000603, PW000579)

Organism: Homo sapiens
Category: Drug Metabolism

## Summary
Gemcitabine is a cytidine analogue used in the treatment of certain cancers. Gemcitabine enters the cell via sodium nucleoside co-transporters (SLC29A1, SLC28A1, and SLC28A3), where it acts through multiple mechanisms to produce a cytotoxic effect. Gemcitabine is phosphorylated into gemcitabine monophosphate by deoxycytidine kinase, which is then subsequently phosphorylated into the diphosphate and triphosphate nucleotides by UMP-CMP kinase and nucleoside diphosphate kinase respectively. Gemcitabine diphosphate inhibits ribonucleoside-diphosphate reductase, a crucial enzyme in the conversion of ribonucleotides into deoxyribonucleotides for DNA synthesis. Gemcitabine triphosphate on the other hand can be incorporated into DNA, causing chain termination. Furthermore, gemcitabine monophosphate can be deaminated into difluoro-deoxyuridine monophosphate, which inhibits thymidylate synthase, an enzyme involved in the production of dTTP for DNA synthesis.

## Reactions
1. Transport: Gemcitabine [Extracellular Space] => Gemcitabine [Cytoplasm]; transporter: Solute carrier family 28 member 3 (SLC28A3), Sodium/nucleoside cotransporter 1 (SLC28A1), Equilibrative nucleoside transporter 1 (SLC29A1)
2. Gemcitabine + Adenosine triphosphate => Adenosine diphosphate + Gemcitabine Monophosphate; catalyst: Deoxycytidine kinase (DCK); EC 2.7.1.74; in Nucleus
3. Water + Gemcitabine Monophosphate => Ammonia + Difluorodeoxyuridine monophosphate; catalyst: Deoxycytidylate deaminase (DCTD); EC 3.5.4.12; in Cytoplasm
4. Gemcitabine Monophosphate + Adenosine triphosphate => Gemcitabine diphosphate + Adenosine diphosphate; catalyst: UMP-CMP kinase (CMPK1); in Nucleus
5. Adenosine triphosphate + Gemcitabine diphosphate => Gemcitabine triphosphate + Adenosine diphosphate; catalyst: Nucleoside diphosphate kinase A (NME1); EC 2.7.4.6; in Cytoplasm
6. Adenosine diphosphate + Gemcitabine Monophosphate => Gemcitabine + Adenosine triphosphate; catalyst: 5'(3')-deoxyribonucleotidase, cytosolic type (NT5C); EC 3.1.3.-; in Cytoplasm

## Regulation
Inhibition (-): Thymidylate synthase (TYMS) [Cytoplasm]; Difluorodeoxyuridine monophosphate inhibition of; Difluorodeoxyuridine monophosphate [Cytoplasm]
Inhibition (-): Ribonucleoside-diphosphate reductase 2 (RRM1, RRM2B) [Cytoplasm]; Ribonucleoside-diphosphate reductase 1 (RRM2, RRM1) [Cytoplasm]; Gemcitabine triphosphate [Cytoplasm]; Gemcitabine Di- and Triphosphate inhibit Ribonucleoside-diphosphate reductase; Gemcitabine diphosphate [Cytoplasm]
Inhibition (-): Gemcitabine triphosphate [Cytoplasm]; Gemcitabine Triphosphate inhibits CTP synthase 1; CTP synthase 1 (CTPS1) [Cytoplasm]

## Linked pathways
Difluorodeoxyuridine monophosphate inhibition of; Gemcitabine Di- and Triphosphate inhibit Ribonucleoside-diphosphate reductase; Gemcitabine Triphosphate inhibits CTP synthase 1; Incorporation into DNA and RNA via Gemcitabine triphosphate

## Proteins
Thymidylate synthase (TYMS, P04818); Solute carrier family 28 member 3 (SLC28A3, Q9HAS3); Deoxycytidylate deaminase (DCTD, P32321); UMP-CMP kinase (CMPK1, P30085); 5'(3')-deoxyribonucleotidase, cytosolic type (NT5C, Q8TCD5); Deoxycytidine kinase (DCK, P27707); Equilibrative nucleoside transporter 1 (SLC29A1, Q99808); Nucleoside diphosphate kinase A (NME1, P15531); Ribonucleoside-diphosphate reductase large subunit (RRM1, P23921); Ribonucleoside-diphosphate reductase subunit M2 (RRM2, P31350); Sodium/nucleoside cotransporter 1 (SLC28A1, O00337); CTP synthase 1 (CTPS1, P17812); Ribonucleoside-diphosphate reductase subunit M2 B (RRM2B, Q7LG56)

## Metabolites
Adenosine diphosphate; Adenosine triphosphate; Ammonia; Difluorodeoxyuridine monophosphate; Gemcitabine; Gemcitabine Monophosphate; Gemcitabine diphosphate; Gemcitabine triphosphate; Water

## References
PMID 8893876, PMID 19514966, PMID 8986748, PMID 10755314, PMID 12384580, PMID 9124315, PMID 14702039, PMID 16572171, PMID 18827020, PMID 15738947, PMID 11032837, PMID 2987839, PMID 2243092